Organism: Homo sapiens
Source: CORUM
Cell line: HEK293 cells
Purification: coimmunoprecipitation
Reference: PMID 31977183

Subunits (3):
- GABBR2 (gamma-aminobutyric acid type B receptor subunit 2): Gamma-aminobutyric acid type B receptor subunit 2
- GRM1 (glutamate metabotropic receptor 1): Metabotropic glutamate receptor 1
- GABBR1 (gamma-aminobutyric acid type B receptor subunit 1): Gamma-aminobutyric acid type B receptor subunit 1

Complex: GABBR1-GABBR2-GRM1 complex
The B-type gamma-aminobutyric acid (GABA) receptor (GBR) and type-1 metabotropic glutamate receptor (mGluR1) are GPCRs for GABA and glutamate, respectively, and each plays distinct roles in controlling neurotransmission. Cell-surface imaging and coimmunoprecipitation analysis revealed that these GPCRs interact on the cell surface. Furthermore, fluorometry revealed that these GPCRs mutually modulate signal transduction. GBR activation augmented mGluR1 signaling and mGluR1 activation attenuated GBR signaling (PMID: 31977183).
Synonyms: GBR1-GBR2-mGLUR1 complex; GABA receptor GBR1-GBR2-mGluR1 receptor complex
Functions: G protein-coupled receptor signaling pathway; gamma-aminobutyric acid signaling pathway; G protein-coupled glutamate receptor signaling pathway; neurotransmitter secretion
